RNF181: pathway-derived functional interactions
Reactome functional interaction network. Organism: Homo sapiens.

- RNF181 acts on and is acted on by [catalysis, same complex, shared input] RPS27A, UBA52, UBB, UBC, UBE2D1, UBE2D2, UBE2D3, UBE2E1, UBE2N.
- RNF181 is functionally linked, without direction, to [same complex, shared input] BCL10.